Metallic nanomedicine in cancer immunotherapy
Metallic nanomedicine in cancer immunotherapy. Shixuan Li, et al. Acta Pharm Sin B. 2025 Sep;15(9). PMC12491691, F3

Metal components modulate the antitumor function of DC, macrophage, and CD8+ T cells through various immune signaling pathways

Automatic matches of the figure's words to Homo sapiens gene names (unchecked): CGAS, TBK1, IRF3, NLRP3, GPX4
